non-melanoma skin cancer
Mus musculus, PhosphoSitePlus disease-associated sites

Proteins with increased modification (1):
- Jun (Jun proto-oncogene, AP-1 transcription factor subunit): S63-p increased; S73-p increased; PMID 10851065
